SHLD3 (Homo sapiens): relations recorded in Comparative Toxicogenomics Database
Gene-to-gene relations here were derived automatically, often by joining two papers through a shared chemical. They need not mean that one gene acts on the other.

SHLD3 is affected by sodium arsenite [PMID 33939924].
SHLD3 is in a complex with CAPRIN1.